Nebularine (cpd01197) in ModelSEED biochemistry

formula C10H12N4O4, charge 0, mass 252.0; SMILES OC[C@H]1O[C@@H](n2cnc3cncnc32)[C@H](O)[C@@H]1O; InChIKey MRWXACSTFXYYMV-FDDDBJFASA-N

Synonyms: N-D-Ribosylpurine; Purine nucleoside; Purine ribonucleoside; Purine riboside

KEGG C01736, C15586; BiGG nebari

Consumed in:
- H2O + Nebularine <=> D-Ribose + Purine (rxn01683, EC 3.2.2.1)
- Phosphate + Nebularine <=> Purine + Ribose 1-phosphate (rxn01684, EC 2.4.2.1)
- PPi + Nebularine <=> Phosphate + H+ + Purine mononucleotide (rxn06458, EC 2.7.1.143)
- H2O + Nebularine <=> Purine + beta-D-Ribofuranose (rxn15319, EC 3.2.2.1)